Category: Acute Cerebrovascular Accidents
Organism: Homo sapiens
Source: DisGeNet, disease

Members (55):
1. ABO, ACE, ALB, ANK2, APOA1, CASZ1, CDK6, CXCR3, EDN1, EDNRA, F2, F5, FGA, FOXF2, HDAC9, HTR4, ICAM1, IL1B, IL1RN, IL6, IRF1, ITGA2B, ITGAV, ITGB3, KCNK3, LPA, LRCH1, MMP12, MTHFR, NKX2-5, NOS2, PAOX, PDE3A, PDE4D, PITX2, PLA2G7, PLAT, PLAU, PRKAA2, PRPF8, PTGS2, RGS7, SH2B3, SH3PXD2A, SMOX, SOD1, TBX3, TGFB1, TNF, TSPAN2
2. UCP2, VKORC1, WNT2B, ZCCHC14, ZFHX3